RHEA:67296: (3Z)-3-[(2E,6R,8E,10E,12E)-1-hydroxy-6,8,10,12-tetramethyltetradeca-2,8,10,12-tetraen-1-ylidene]-5-(2-methylpropyl)-2,3-dihydro-1H-pyrrol-2-one + O2 = (5Z)-5-(2-methylpropylidene)-3-[(2E,6R,8E,10E,12E)-6,8,10,12-tetramethyltetradeca-2,8,10,12-tetraenoyl]-2,5-dihydro-1H-pyrrol-2-one + H2O2

Left side:
- (3Z)-3-[(2E,6R,8E,10E,12E)-1-hydroxy-6,8,10,12-tetramethyltetradeca-2,8,10,12-tetraen-1-ylidene]-5-(2-methylpropyl)-2,3-dihydro-1H-pyrrol-2-one: CHEBI:169931; formula C26H39NO2, charge 0; SMILES C/C=C(C)/C=C(C)/C=C(\C)C[C@H](C)CC/C=C/C(O)=C1\C=C(CC(C)C)NC1=O
- O2 [dioxygen]: CHEBI:15379; formula O2, charge 0; SMILES O=O
Right side:
- (5Z)-5-(2-methylpropylidene)-3-[(2E,6R,8E,10E,12E)-6,8,10,12-tetramethyltetradeca-2,8,10,12-tetraenoyl]-2,5-dihydro-1H-pyrrol-2-one: CHEBI:169932; formula C26H37NO2, charge 0; SMILES C/C=C(C)/C=C(C)/C=C(\C)C[C@H](C)CC/C=C/C(=O)C1=C/C(=C/C(C)C)NC1=O
- H2O2 [hydrogen peroxide]: CHEBI:16240; formula H2O2, charge 0; SMILES OO
Reaction SMILES (left to right): C/C=C(C)/C=C(C)/C=C(\C)C[C@H](C)CC/C=C/C(O)=C1\C=C(CC(C)C)NC1=O.O=O>>C/C=C(C)/C=C(C)/C=C(\C)C[C@H](C)CC/C=C/C(=O)C1=C/C(=C/C(C)C)NC1=O.[H]OO[H]
Status: approved, chemically balanced.
Comment: This reaction can occur spontaneously.

Literature: PMID:27960349
